Possible Homo sapiens genes, matched automatically to the figure's text: WNT3, LRRK2, GSK3B, APC, LRP6, LRP5

Caption: Potential sites of canonical Wnt signaling deregulation in PD. As outlined in the main text, six proteins—GSK3β, LRRK2, Nurr1, Parkin, VPS35, and WNT3—have been linked to canonical Wnt signaling and genetic risk of PD. The sites where these proteins affect the canonical pathway are represented graphically. The diagram is divided into three sections; from left-to-right these are (i) basal canonical Wnt signaling, (ii) activated Wnt signaling, and (iii) Wnt secretion. (i) In the basal state, β-catenin, the main effector of the canonical Wnt pathway, is repressed by GSK3β, LRRK2, and Parkin. GSK3β phosphorylates β-catenin, triggering the ubiquitination (Ub) of this protein by Parkin, leading to the proteosomal degradation of β-catenin. (ii) Upon binding of Wnt ligand such as WNT3, LRRK2, β-catenin, GSK3β, and associated proteins are recruited to membrane receptor complexes. The phosphorylation of β-catenin by GSK3β is repressed, stabilizing β-catenin and allowing this protein to enter the nucleus. Nuclear β-catenin binds and transactivates target transcription factors including Nurr1, driving the expression of downstream genes. In both basal and activated conditions LRRK2 functions as a scaffolding protein. (iii) Wnt ligand secretion is mediated by Wntless (WTL), which transports Wnt ligands from the trans-Golgi network to the plasma membrane where Wnts are released. This process is dependent on the recycling of Wntless back from the plasma membrane, via early endosomes to the trans-Golgi network. This last step is mediated by the retromer complex, of which VPS35 is an essential component. Loss of VPS35 function leads to an accumulation of Wntless in the endosomal system, and decreased secretion of Wnt ligands.
Paper: The regulation and deregulation of Wnt signaling by PARK genes in health and disease. Daniel C. Berwick, et al. J Mol Cell Biol. 2014 Feb;6(1):3-12. PMC4344548, Figure 1
Pathway figure: Sites of canonical Wnt signaling deregulation in PD
